Relations of Homo sapiens C8B in Comparative Toxicogenomics Database, through Pathway Commons
Pathway Commons computed the links between genes from records about chemicals. Many just mean that two genes share a chemical or a treatment in the cited papers.

C8B has its state changed by ATOX1 [PMID 23896426, 32278528]; ATP7A [PMID 11350187, 14985339, 15467011, 15923132, 21336677, 23345593 and 5 more]; ATP7B [PMID 16549536, 23896426, 24368744, 24522273, 32278528]; CA1 [PMID 23720494, 23896426]; CLDN3 [PMID 23053666, 23896426]; CLDN4 [PMID 23053666, 23896426]; EGF [PMID 1502195, 23896426]; HSPA1B [PMID 16513158, 23896426]; IFNA1 [PMID 16005709, 23896426]; IFNA13 [PMID 16005709, 23896426]; IFNG [PMID 19306086, 23896426]; IL1A [PMID 1502195, 9278552, 23896426]; IL1B [PMID 1502195, 23896426]; IL6 [PMID 16513158, 20471814, 21333594, 23896426]; LEP [PMID 10965932, 23896426]; MCOLN1 [PMID 20864526, 23896426]; MIR182 [PMID 22045813, 23896426]; MIR183 [PMID 22045813, 23896426]; MIR96 [PMID 22045813, 23896426]; MTHFR [PMID 23896426, 24583748]; NBDY [PMID 23720494, 23896426]; NGB [PMID 19154338, 23896426]; PPCDC [PMID 23720494, 23896426]; PSEN1 [PMID 21239495, 23896426]; SCO1 [PMID 21563821, 23896426].
C8B has its state changed by SCO2 [PMID 21563821, 23345593, 23896426]; SELENBP1 [PMID 23720494, 23896426]; SLC11A2 [PMID 19306086, 23896426]; SLC30A1 [PMID 18615482, 23896426]; SLC30A2 [PMID 17065149, 17126599, 17349999, 19494234, 19496757, 23896426]; SLC30A3 [PMID 17349999, 23896426]; SLC30A5 [PMID 17234632, 23896426]; SLC30A8 [PMID 16984975, 23896426]; SLC31A1 [PMID 23896426, 25594011, 32278528]; SLC31A2 [PMID 23896426, 24522273]; SLC39A1 [PMID 11301334, 12888280, 14525987, 15322118, 17126599, 23896426 and 1 more]; SLC39A4 [PMID 12801924, 14709598, 15322118, 17126599, 17202136, 23896426]; SLC39A6 [PMID 12839489, 17126599, 18272141, 23896426]; SLC39A8 [PMID 18390834, 23896426]; SLC8A1 [PMID 10329968, 23896426]; SMIM1 [PMID 23720494, 23896426]; TNF [PMID 7532385, 16513158, 19306086, 23896426]; TRPM7 [PMID 23896426, 30770447]; TRPV5 [PMID 23896426, 23968883]; TRPV6 [PMID 21146870, 23896426].
C8B is affected by 2,4-dibromophenyl 2,4,6-tribromophenyl ether [PMID 31675489]; Copper; N-Nitrosopyrrolidine [PMID 32234424]; O-methyleugenol [PMID 32234424]; Rosiglitazone [PMID 25572481]; Zinc deficiency; aflatoxin B1 [PMID 19770486, 20106945, 22100608, 27153756]; benzo[a]pyrene [PMID 27901495, 32234424]; copper(II) sulfate [PMID 19549813]; cyclosporin A [PMID 19770486, 20106945, 21632981, 25562108, 27989131]; nickel atom; paracetamol [PMID 29067470]; quercetin [PMID 21632981]; sodium arsenite [PMID 29301061, 29361514, 37682722]; tris(2-butoxyethyl) phosphate [PMID 29024780]; troglitazone [PMID 25572481]; valproic acid [PMID 24535564, 29154799].